A compound

Properties:
  Formula: C9H13N3O5
  Exact mass: 243.0855
  Mol weight: 243.22

Classification:
  Glycosides > N-glycosides
  Prodrugs [br08324.html]

This compound is Cytarabine.
KEGG compound C02961
Also called: Cytosine arabinoside; Cytosine-1-beta-D-arabinofuranoside; Ara-C

Comment:
  Same as: D00168

Cross-references:
  CAS: 147-94-4
  PubChem: 5877
  ChEBI: 28680
  PDB-CCD: AR3[PDBj]
  J-GLOBAL: J2.958K
